Ortholog: methylmalonyl-CoA carboxyltransferase 12S subunit
KEGG ortholog K17489
EC: 2.1.3.1

Reactions catalysed:
  Malonyl-CoA + Pyruvate <=> Acetyl-CoA + Oxaloacetate (R00353)

Pathways:
  Propanoate metabolism (map00640)
  Metabolic pathways (map01100)

Functional classification:
  Enzymes > 2. Transferases > 2.1  Transferring one-carbon groups > 2.1.3  Carboxy- and carbamoyltransferases > 2.1.3.1  methylmalonyl-CoA carboxytransferase

Cross-references:
  GO: 0047154

References:
  Thornton CG et al. Primary structure of the monomer of the 12S subunit of transcarboxylase as deduced from DNA and characterization of the product expressed in Escherichia coli. J Bacteriol 175:5301-8 (1993) PMID:8366018
